CROCCP3 (Homo sapiens): relations recorded in Comparative Toxicogenomics Database

CROCCP3 is affected by Arsenic [PMID 25304211]; N,N-diethyl-m-toluamide [PMID 28991164]; butanal [PMID 26079696]; cisplatin [PMID 27392435]; fipronil [PMID 28991164]; lead(0) [PMID 19921347]; malathion [PMID 37047231]; pentanal [PMID 26079696]; sodium arsenite [PMID 34032870]; sunitinib [PMID 31533062].